Organism: Azospirillum sp. (strain B510)

Member: Cbb3-type cytochrome c oxidase subunit CcoP, gene ccoP (AZL_003380), UniProt D3NRE7
  Cofactors: heme c
  Location: Cell inner membrane; Single-pass membrane protein
  Function: C-type cytochrome. Part of the cbb3-type cytochrome c oxidase complex. CcoP subunit is required for transferring electrons from donor cytochrome c via its heme groups to CcoO subunit. From there, electrons are shuttled to the catalytic binuclear center of CcoN subunit where oxygen reduction takes place. The complex also functions as a proton pump (By similarity).
  Evidence for the pathway: by similarity

Pathway: oxidative phosphorylation (energy metabolism) in Azospirillum sp. (strain B510).
